# Deleted entry
EC 3.2.1.30
Class: Hydrolases > Glycosylases > Glycosidases, i.e. enzymes that hydrolyse O- and S-glycosyl compounds

## Comment
Deleted entry: beta-D-acetylglucosaminidase. Now included with EC 3.2.1.52, beta-N-acetylhexosaminidase

## History
EC 3.2.1.30 created 1961, deleted 1992
